Reaction: a glucosylated glycogenin = a glycogen
Not balanced or not checked.
Compounds:
- a glucosylated glycogenin (MNXM738106; metacycM:POLY-GLUCOSYLATED-GLYCOGENINS), C21H28NO12*3, charge 0, SMILES [*]N[C@@H](CC1=CC=C(O[C@H]2O[C@H](CO)[C@@H](O[C@H]3O[C@H](CO)[C@@H](O[*])[C@H](O)[C@H]3O)[C@H](O)[C@H]2O)C=C1)C([*])=O
- a glycogen (MNXM738128; metacycM:Glycogens), C204H340O171*2, charge 0, SMILES [*]O[C@H]1O[C@H](CO)[C@@H](O[C@H]2O[C@H](CO[C@H]3O[C@H](CO)[C@@H](O[C@H]4O[C@H](CO)[C@@H](O[C@H]5O[C@H](CO)[C@@H](O[C@H]6O[C@H](CO)[C@@H](O[C@H]7O[C@H](CO)[C@@H](O[C@H]8O[C@H](CO)[C@@H](O[C@H]9O[C@H](CO)[C@@H](O[C@H]%10O[C@H](CO)[C@@H](O)[C@H](O)[C@H]%10O)[C@H](O)[C@H]9O)[C@H](O)[C@H]8O)[C@H](O)[C@H]7O)[C@H](O)[C@H]6O)[C@H](O)[C@H]5O)[C@H](O)[C@H]4O)[C@H](O)[C@H]3O)[C@@H](O[C@H]3O[C@H](CO)[C@@H](O[C@H]4O[C@H](CO)[C@@H](O[C@H]5O[C@H](CO)[C@@H](O[C@H]6O[C@H](CO)[C@@H](O[C@H]7O[C@H](CO)[C@@H](O[C@H]8O[C@H](CO)[C@@H](O[C@H]9O[C@H](CO[C@H]%10O[C@H](CO)[C@@H](O[C@H]%11O[C@H](CO)[C@@H](O[C@H]%12O[C@H](CO)[C@@H](O[C@H]%13O[C@H](CO[C@H]%14O[C@H](CO)[C@@H](O[C@H]%15O[C@H](CO)[C@@H](O[C@H]%16O[C@H](CO)[C@@H](O[C@H]%17O[C@H](CO)[C@@H](O[C@H]%18O[C@H](CO)[C@@H](O[C@H]%19O[C@H](CO)[C@@H](O[C@H]%20O[C@H](CO)[C@@H](O[C@H]%21O[C@H](CO)[C@@H](O)[C@H](O)[C@H]%21O)[C@H](O)[C@H]%20O)[C@H](O)[C@H]%19O)[C@H](O)[C@H]%18O)[C@H](O)[C@H]%17O)[C@H](O)[C@H]%16O)[C@H](O)[C@H]%15O)[C@H](O)[C@H]%14O)[C@@H](O[C@H]%14O[C@H](CO)[C@@H](O[C@H]%15O[C@H](CO)[C@@H](O[C@H]%16O[C@H](CO)[C@@H](O[C@H]%17O[C@H](CO)[C@@H](O)[C@H](O)[C@H]%17O)[C@H](O)[C@H]%16O)[C@H](O)[C@H]%15O)[C@H](O)[C@H]%14O)[C@H](O)[C@H]%13O)[C@H](O)[C@H]%12O)[C@H](O)[C@H]%11O)[C@H](O)[C@H]%10O)[C@@H](O[C@H]%10O[C@H](CO)[C@@H](O[*])[C@H](O)[C@H]%10O)[C@H](O)[C@H]9O)[C@H](O)[C@H]8O)[C@H](O)[C@H]7O)[C@H](O)[C@H]6O)[C@H](O)[C@H]5O)[C@H](O)[C@H]4O)[C@H](O)[C@H]3O)[C@H](O)[C@H]2O)[C@H](O)[C@H]1O

The same reaction in each source database:
- MetaCyc: a glucosylated glycogenin => a glycogen

Names: Amylo-(1,4 to 1,6)transglucosidase; Amylo-(1,4-1,6)-transglycosylase; 1,4-alpha-glucan branching enzyme
EC numbers: 2.4.1.18 (1,4-alpha-glucan branching enzyme)
Source identifiers: MetaCyc RXN-7669
MetaNetX MNXR121995
